Automatic matches of the figure's words to Homo sapiens gene names (unchecked): PCK1, PCK2, ACP1

Caption: Metabolism map of the central metabolic pathway of A. succinogenes, the green arrow represents the C3 pathway. All green arrows represent the C3 pathway, and the green dotted line represents pathway disruption.Metabolites: G-6-P – glucose-6-phosphate, F-6-P – fructose-6-phosphate, G-3-P – glyceraldehyde-3-phosphate, Glycerate-3-P – glycerate-3-phosphate, Glycerate-2-P – glycerate-2-phosphate, PEP – phosphoenolpyruvate, OAA – oxaloacetic acid, Mal – malic acid, Fum – fumaric acid, SA – succinic acid, Pyr – pyruvic acid, For – formic acid, AcCOA – acetyl-COA, AcP – acetylphosphate, AC – acetic acid, AcAld – acetaldehyde, EtOH – ethanol, BAC – bisulfite-acetaldehyde complexEnzymes: PGAM – phosphoglycerate mutase, ENO – enolase, PEPCK – PEP carboxykinase, ASPC – aspartate aminotransferase, MDH – malate dehydrogenase, FM – fumarase, FRD – fumarate reductase, OAD – oxaloacetate decarboxylase, PK – pyruvate kinase, PDH – pyruvate dehydrogenase, PFL – pyruvate formate-lyase, FDH – formate dehydrogenase, PTA – phosphate acetyltransferase, ACK – acetate kinase, ADHE – acetaldehyde-alcohol dehydrogenase. LipB – lipoyl-transferase, LipA – lipoyl-synthase
Paper: Comparative Transcriptome Analysis Reveals the Molecular Mechanisms of Acetic Acid Reduction by Adding NaHSO3 in Actinobacillus succinogenes GXAS137. Shiyong Li, et al. Pol J Microbiol. 2023 Dec;72(4):399-411. PMC10725169, F4
Pathway figure: Comparative Transcriptome Analysis Reveals the Molecular Mechanisms of Acetic Acid Reduction by Adding NaHSO3 in Actinobacillus succinogenes GXAS137
